Bagci2006_ApoptoticStimuli (BioModels MODEL1006230056)

Publication: PMID 16339882

This a model from the article:
Bistability in apoptosis: roles of bax, bcl-2, and mitochondrial permeability transition pores.
Bagci EZ, Vodovotz Y, Billiar TR, Ermentrout GB, Bahar I. Biophys J 2006 Mar 1;90(5):1546-59 16339882 ,
Abstract:
We propose a mathematical model for mitochondria-dependent apoptosis, in which kinetic cooperativity in formation of the apoptosome is a key element ensuring bistability. We examine the role of Bax and Bcl-2 synthesis and degradation rates, as well as the number of mitochondrial permeability transition pores (MPTPs), on the cell response to apoptotic stimuli. Our analysis suggests that cooperative apoptosome formation is a mechanism for inducing bistability, much more robust than that induced by other mechanisms, such as inhibition of caspase-3 by the inhibitor of apoptosis (IAP). Simulations predict a pathological state in which cells will exhibit a monostable cell survival if Bax degradation rate is above a threshold value, or if Bax expression rate is below a threshold value. Otherwise, cell death or survival occur depending on initial caspase-3 levels. We show that high expression rates of Bcl-2 can counteract the effects of Bax. Our simulations also demonstrate a monostable (pathological) apoptotic response if the number of MPTPs exceeds a threshold value. This study supports our contention, based on mathematical modeling, that cooperativity in apoptosome formation is critically important for determining the healthy responses to apoptotic stimuli, and helps define the roles of Bax, Bcl-2, and MPTP vis-a-vis apoptosome formation.
This model was taken from the CellML repository and automatically converted to SBML.
The original model was: Bagci EZ, Vodovotz Y, Billiar TR, Ermentrout GB, Bahar I. (2006) - version=1.0
The original CellML model was created by:
Wendy Kang
The University of Auckland


Rules and equations
- d(Casp8)/dt = -J_0 + J_f0 + J_Casp8
- d(Casp8Bid)/dt = J_0 - J_f0
- d(Apaf_1)/dt = -J_1 + J_Apaf_1
- d(CytcApaf_1)/dt = J_1 - 7 * J_1b
- d(Cytc)/dt = J_14 - J_1 + J_Cytc
- d(Cytc_mito)/dt = -J_14 + J_Cytc_mito
- d(Bax_2)/dt = J_12b + J_Bax_2
- d(tBid_mito)/dt = J_11 - J_12a + J_tBid_mito
- d(tBid)/dt = J_f0 + J_f8 - J_11 + J_12b + J_tBid
- d(tBidBax)/dt = J_12a - J_12b + J_tBidBax
- d(Bax)/dt = -J_12a - J_12b - J_13 + J_Bax
- d(Bcl_2)/dt = -J_9 - J_13 + J_Bcl_2
- d(Casp3Bcl_2)/dt = J_9 - J_f9
- d(Casp3Bid)/dt = J_8 - J_f8
- d(Bid)/dt = -J_0 - J_8 + J_Bid
- d(Casp3IAP)/dt = J_7
- d(Casp3)/dt = J_f6 + J_f6b - J_7 - J_8 + J_f8 - J_9 + J_f9 + J_Casp3
- d(Apop)/dt = J_1b - J_2 + J_4b
- d(Pro9)/dt = -J_2 - J_3 + J_Pro9
- d(ApopPro9)/dt = J_2 - J_3
- d(ApopPro9_2)/dt = J_3 - J_f3
- d(ApopCasp9_2Pro3)/dt = J_6b - J_f6b
- d(Casp9Pro3)/dt = J_6 - J_f6
- d(Pro3)/dt = -J_6 - J_6b + J_Pro3
- d(Casp9IAP)/dt = J_5
- d(ApopCasp9IAP)/dt = J_5b
- d(ApopCasp9_2IAP)/dt = J_5c
- d(IAP)/dt = -J_5 - J_5b - J_5c - J_7 + J_IAP
- d(ApopCasp9)/dt = J_4 - J_4b - J_5b
- d(Casp9)/dt = J_4 + J_4b - J_5 - J_6 + J_f6 + J_Casp9
- d(ApopCasp9_2)/dt = J_f3 - J_4 - J_5c - J_6b + J_f6b
- J_f0 = k_f0 * Casp8Bid
- J_Casp8 = (-u) * Casp8
- J_0 = k_10 * Casp8 * Bid - k_00 * Casp8Bid
- J_Apaf_1 = P_Apaf_1 - u * Apaf_1
- J_1 = k_11 * Cytc * Apaf_1 - k_01 * CytcApaf_1
- J_1b = k_11b * CytcApaf_1^p - k_01b * Apop
- J_Cytc = (-u) * Cytc
- J_Cytc_mito = P_Cytc_mito - u * Cytc_mito
- J_14 = k14 * Bax_2 * Cytc_mito
- J_Bax_2 = (-u) * Bax_2
- J_tBid_mito = (-u) * tBid_mito
- J_12a = k12a * tBid_mito * Bax
- J_11 = k11 * tBid
- J_tBid = (-u) * tBid
- J_tBidBax = (-u) * tBidBax
- J_12b = k12b * tBidBax * Bax
- P_Bax = P_oBax * (1 + p53^4 / (p53^4 + p53_thresh^4))
- J_Bax = P_Bax - u_Bax * Bax
- J_13 = k13 * Bcl_2 * Bax
- P_Bcl_2 = P_oBcl_2 * p53_thresh^4 / (p53^4 + p53_thresh^4)
- J_9 = k_19 * Casp3 * Bcl_2 - k_09 * Casp3Bcl_2
- J_Bcl_2 = P_Bcl_2 - u_Bcl_2 * Bcl_2
- J_f9 = k_f9 * Casp3Bcl_2
- J_8 = k_18 * Casp3 * Bid - k_08 * Casp3Bid
- J_f8 = k_f8 * Casp3Bid
- J_Bid = P_Bid - u * Bid
- J_Casp3 = (-u) * Casp3
- J_7 = k_17 * Casp3 * IAP - k_07 * Casp3IAP
- J_Pro9 = P_Pro9 - u * Pro9
- J_2 = k_12 * Apop * Pro9 - k_02 * ApopPro9
- J_3 = k_13 * ApopPro9 * Pro9 - k_03 * ApopPro9_2
- J_f3 = k_f3 * ApopPro9_2
- J_6b = k_16b * ApopCasp9_2 * Pro3 - k_06b * ApopCasp9_2Pro3
- J_f6b = k_f6b * ApopCasp9_2Pro3
- J_f6 = k_f6 * Casp9Pro3
- J_6 = k_16 * Casp9 * Pro3 - k_06 * Casp9Pro3
- J_Pro3 = P_Pro3 - u * Pro3
- J_5 = k_15 * Casp9 * IAP - k_05 * Casp9IAP
- J_5b = k_15b * ApopCasp9 * IAP - k_05b * ApopCasp9IAP
- J_5c = k_15c * ApopCasp9_2 * IAP - k_05c * ApopCasp9_2IAP
- J_IAP = P_IAP - u * IAP
- J_4 = k_14 * ApopCasp9_2 - k_04 * ApopCasp9 * Casp9
- J_4b = k_14b * ApopCasp9 - k_04b * Apop * Casp9
- J_Casp9 = (-u) * Casp9

Parameters
Casp8 = 0; Casp8Bid = 0; Apaf_1 = 0.004; CytcApaf_1 = 0; Cytc = 0; Cytc_mito = 0.004; Bax_2 = 0; tBid_mito = 0; tBid = 0; tBidBax = 0; Bax = 0.004; Bcl_2 = 0.004
Casp3Bcl_2 = 0; Casp3Bid = 0; Bid = 0.004; Casp3 = 0; Casp3IAP = 0; Apop = 0; Pro9 = 0.004; ApopPro9 = 0; ApopPro9_2 = 0; ApopCasp9_2Pro3 = 0; Casp9Pro3 = 0; Pro3 = 0.004
IAP = 0.004; Casp9IAP = 0; ApopCasp9IAP = 0; ApopCasp9_2IAP = 0; ApopCasp9 = 0; Casp9 = 0; ApopCasp9_2 = 0; k_10 = 10; k_f0 = 0.1; k_01 = 0.5; k_01b = 0.5; k_02 = 0.5
k_03 = 0.5; k_14 = 5; k_14b = 5; k_15 = 5; k_15b = 5; k_15c = 5; k_16 = 10; k_f6 = 0.001; k_06b = 0.5; k_17 = 5; k_18 = 10; k_f8 = 0.1
k_09 = 0.5; k11 = 10; k12b = 10; k14 = 10; k_00 = 0.5; k_11 = 5; k_11b = 50000; k_12 = 10; k_13 = 10; k_f3 = 0.1; k_04 = 0.5; k_04b = 0.5
k_05 = 0.0035; k_05b = 0.0035; k_05c = 0.0035; k_06 = 0.5; k_16b = 10; k_f6b = 0.1; k_07 = 0.0035; k_08 = 0.5; k_19 = 10; k_f9 = 0.1; k12a = 10; k13 = 10
p53_thresh = 0.004; u = 0.006; u_Bax = 0.006; u_Bcl_2 = 0.006; P_Apaf_1 = 0.0003; P_IAP = 3e-05; P_Pro3 = 0.0003; P_Pro9 = 0.0003; P_Bid = 3e-05; P_oBcl_2 = 8e-05; P_oBax = 3e-05; P_Cytc_mito = 0.0003
p53 = 0.0066; p = 4